2-Amino-acetoacetate (cpd02053) in ModelSEED biochemistry

formula C4H7NO3, charge 0, mass 117.0; SMILES CC(=O)C([NH3+])C(=O)[O-]; InChIKey SAUCHDKDCUROAO-UHFFFAOYSA-N

Synonyms: 2-Amino-3-oxobutanoate; 3-K-thr; 3-keto-thr; 3-ketothreonine; 3-oxothreonine

KEGG C03214; MetaCyc 3-K-THR; BiGG 2aobut

Formed in:
- Acetyl-CoA + Glycine <=> CoA + 2-Amino-acetoacetate (rxn00273, EC 2.3.1.29)
- NAD + L-Threonine <=> NADH + H+ + 2-Amino-acetoacetate (rxn11130)